Organism: Mus musculus
Source: miRTarBase
Content: experimentally tested microRNA to target interactions; genes are those of the organism named

Weak evidence from HITS-CLIP聽, PMID 24038734 (1):
Tbc1d13

microRNA: hsa-miR-4516
